SYNE3 (Homo sapiens): relations recorded in Comparative Toxicogenomics Database
Gene-to-gene relations here were derived automatically, often by joining two papers through a shared chemical. They need not mean that one gene acts on the other.

SYNE3 controls expression of CDKN1A [PMID 28366736].
SYNE3 has its expression controlled by ESR2 [PMID 20404318]; NOG [PMID 27188386].
SYNE3 is affected by 17beta-estradiol [PMID 20404318, 31614463]; Aflatoxin B2 alpha [PMID 30157460]; Arsenic [PMID 25304211]; BKM120 [PMID 36139627]; N(alpha)-methyl-L-tryptophan [PMID 31054353]; N,N-diethyl-m-toluamide [PMID 28991164]; S-(1,2-dichlorovinyl)-L-cysteine [PMID 35811015]; aflatoxin B1 [PMID 27153756]; all-trans-retinoic acid [PMID 23724009]; benzo[a]pyrene [PMID 22316170, 26238291, 27901495]; benzo[a]pyrene diol epoxide I [PMID 26238291]; bisphenol A [PMID 29275510, 32156529, 32387340, 36232920]; cyclosporin A [PMID 25562108, 27989131]; dexamethasone [PMID 25047013]; dioxygen [PMID 26516004]; dorsomorphin [PMID 27188386]; doxorubicin [PMID 29803840]; fipronil [PMID 28991164]; formaldehyde [PMID 27664576]; lipopolysaccharide [PMID 35811015]; menadione [PMID 20044591]; mono(2-ethylhexyl) phthalate [PMID 36695872]; panobinostat [PMID 26272509, 27188386]; paracetamol [PMID 21420995, 33387578]; phenylmercury acetate [PMID 27188386].
SYNE3 is affected by silicon dioxide [PMID 25351596]; sotorasib [PMID 36139627]; sunitinib [PMID 31533062]; temozolomide [PMID 31758290]; trametinib [PMID 36139627]; urethane [PMID 28818685]; valproic acid [PMID 23179753, 24383497, 26272509, 27188386, 28001369, 29154799].